delta(6)-protoilludene biosynthetic gene cluster (FunBGCs FBGC00458)

Organism: Cyclocybe aegerita AAE3_06595
Core enzymes: TC (Class1)

Genes, in cluster order
- agr7 (QGA30883.1; 387 aa, +): terpene synthase Agr7

References: PMID 32233445, doi:10.1021/acschembio.0c00155